Organism: Bacillus subtilis 168
Source: SubtiWiki

Genes in order:
1. yvyC (BSU_35350): unknown
2. fliD (BSU_35340): extracytoplasmic chaperone required for polymerization of flagellin
3. fliS (BSU_35330): chaperone for flagellin export
4. fliT (BSU_35320): chaperone for FliD export
5. smiA (BSU_35319): adaptor protein for LonA-mediated degradation of SwrA
6. S1350 (new_3631609_3631729_c): new RNA feature
7. hpf (BSU_35310): ribosome hibernation promoting factor

Sigma factor: sigD

Operon: yvyC->hpf operon
